Organism: Homo sapiens
Source: DisGeNet, disease

Members (3):
1. CIITA, RFX5, RFXANK

Category: Bare Lymphocyte Syndrome, Type II, Complementation Group E